Reaction: H2O + Neu5Ac-alpha2->3Gal-beta1->4GlcNAc-beta1->3(Neu5Ac-alpha2->3Gal-beta1->4GlcNAc-beta1->6)Gal-beta1->4GlcNAc-beta1->3Gal-beta1->4Glc-beta1->1'Cer <-> N-Acetylneuraminate + Gal-beta1->4GlcNAc-beta1->3(3Gal-beta1->4GlcNAc-beta1->6)Gal-beta1->4GlcNAc-beta1->3Gal-beta1->4Glc-beta1->1'Cer (SABIO-RK)
MetaNetX Reaction: MNXR132320

Clostridium perfringens: exo-alpha-sialidase (EC 3.2.1.18).
  - H2O + Neu5Ac-alpha2->3Gal-beta1->4GlcNAc-beta1->3(Neu5Ac-alpha2->3Gal-beta1->4GlcNAc-beta1->6)Gal-beta1->4GlcNAc-beta1->3Gal-beta1->4Glc-beta1->1'Cer => N-Acetylneuraminate + Gal-beta1->4GlcNAc-beta1->3(3Gal-beta1->4GlcNAc-beta1->6)Gal-beta1->4GlcNAc-beta1->3Gal-beta1->4Glc-beta1->1'Cer; pH 5.5, 37 °C; concentration(Neu5Ac-alpha2->3Gal-beta1->4GlcNAc-beta1->3(Neu5Ac-alpha2->3Gal-beta1->4GlcNAc-beta1->6)Gal-beta1->4GlcNAc-beta1->3Gal-beta1->4Glc-beta1->1'Cer) 0 to 0.025 M, concentration(unknown compound) 8.333e-08 katal l^-1, Km(Neu5Ac-alpha2->3Gal-beta1->4GlcNAc-beta1->3(Neu5Ac-alpha2->3Gal-beta1->4GlcNAc-beta1->6)Gal-beta1->4GlcNAc-beta1->3Gal-beta1->4Glc-beta1->1'Cer) 0.0028 M
Also curated for: Clostridium perfringens EC 3.2.1.18 exo-alpha-sialidase (PMID 1692829).